o-Xylene: biotransformation pathway (enviPath, EAWAG-BBD)

o-Xylene is a member of the BTEX class of aromatic compounds (benzene, toluene, ethylbenzene, and XYLENES). The major use of o-xylene is in the manufacture of phthalic anhydride. A small amount is also used in solvent applications and to make bactericides, soybean herbicides and lubricating oils. [http://www.ncbi.nlm.nih.gov/pubmed/7772940|Jorgensen et al. (1995)] report, "The oxidation of o-xylene proceeded through o-methylbenzyl alcohol, o-methylbenzaldehyde, and o-methylbenzoate." o-Xylene removal depended on the simultaneous degradation of toluene. [http://www.ncbi.nlm.nih.gov/pubmed/1371658|Higson and Focht (1992)] reported that the degradation of 2-Methylbenzoate was utilized by Burkholderia cepacia MB2. The metabolism from 2-Methylbenzoate to 3-methylcatechol is through a proposed carboxy-hydrodiol compound by dioxygenation. Rhodococcus sp. strain YU6 is able to metabolize o-xylene via direct ring oxidation and meta-cleavage ([http://www.ncbi.nlm.nih.gov/pubmed/16145546|Jang et al., 2005]). The related m-Xylene and p-Xylene degradation pathways are also included in the EAWAG-BBD.

Transformation steps:
1. o-Xylene (CC1=C(C)C=CC=C1) => 2-Methylbenzyl alcohol (CC1=C(C=CC=C1)CO)
2. o-Xylene (CC1=C(C)C=CC=C1) => 3,4-Dimethylcatechol (CC1=CC=C(C(=C1C)O)O); rule bt0005-4282 SMIRKS [H][c:1]1[c:7][c:10][c:9][#6,#7;a:8][c:2]1[H]>>[#8]-[c:1]1[c:7][c:10][c:9][#6,#7;a:8][c:2]1-[#8]
3. o-Xylene (CC1=C(C)C=CC=C1) => 4,5-Dimethylcatechol (CC1=C(C)C=C(C(=C1)O)O); rule bt0005-4282 SMIRKS [H][c:1]1[c:7][c:10][c:9][#6,#7;a:8][c:2]1[H]>>[#8]-[c:1]1[c:7][c:10][c:9][#6,#7;a:8][c:2]1-[#8]
4. 2-Methylbenzyl alcohol (CC1=C(C=CC=C1)CO) => 2-Methylbenzaldehyde (CC1=C(C=CC=C1)C=O); rule bt0001-3568 SMIRKS [H][#8:2][C:1]([H:5])([H])[#1,#6:6]>>[H:5][#6:1](-[#1,#6:6])=[O:2]
5. 3,4-Dimethylcatechol (CC1=CC=C(C(=C1C)O)O) => 2-Hydroxy-5-methyl-6-oxohepta-2,4-dienoate (C/C(=C/C=C(\C(=O)[O-])/O)/C(=O)C)
6. 4,5-Dimethylcatechol (CC1=C(C)C=C(C(=C1)O)O) => 2-Hydroxy-4,5-dimethyl-6-oxohexa-2,4-dienoate (C/C(=C(\C)/C=O)/C=C(\C(=O)[O-])/O)
7. 2-Methylbenzaldehyde (CC1=C(C=CC=C1)C=O) => o-Methylbenzoate (CC1=C(C=CC=C1)C(=O)[O-]); rule bt0003-1196 SMIRKS [H][#6:1](-[#6:5])=[O:4]>>[#6:5]-[#6:1](-[#8-])=[O:4]
8. 2-Hydroxy-5-methyl-6-oxohepta-2,4-dienoate (C/C(=C/C=C(\C(=O)[O-])/O)/C(=O)C) => Carbon Dioxide (C(=O)=O)
9. 2-Hydroxy-4,5-dimethyl-6-oxohexa-2,4-dienoate (C/C(=C(\C)/C=O)/C=C(\C(=O)[O-])/O) => Carbon Dioxide (C(=O)=O)
10. o-Methylbenzoate (CC1=C(C=CC=C1)C(=O)[O-]) => 1,2-Dihydroxy-6-methylcyclohexa-3,5-dienecarboxylate (CC1=CC=C[C@@H]([C@]1(C(=O)[O-])O)O)
11. 1,2-Dihydroxy-6-methylcyclohexa-3,5-dienecarboxylate (CC1=CC=C[C@@H]([C@]1(C(=O)[O-])O)O) => 3-Methylcatechol (CC1=CC=CC(=C1O)O); rule bt0056-2685 SMIRKS [H][#8:10][C@@:2]1([H])[#6:3]=,:[#6:4]-,:[#6:5]=,:[#6:6][C@:1]1([#8:11][H])[#6](-[#8-])=O>>[H][#8:10]-[#6:2]-1=[#6:1](-[#8:11][H])-[#6:6]=[#6:5]-[#6:4]=[#6:3]-1